Non-homologous end-joining - Homo sapiens (human)
KEGG pathway hsa03450
Organism: Homo sapiens (human) (Eukaryotes > Animals > Mammals > Primates)
Class: Genetic Information Processing > Replication and repair

Nonhomologous end joining (NHEJ) eliminates DNA double-strand breaks (DSBs) by direct ligation. NHEJ involves binding of the KU heterodimer to double-stranded DNA ends, recruitment of DNA-PKcs (MRX complex in yeast), processing of ends, and recruitment of the DNA ligase IV (LIG4)-XRCC4 complex, which brings about ligation. A recent study shows that bacteria accomplish NHEJ using just two proteins (Ku and DNA ligase), whereas eukaryotes require many factors. NHEJ repairs DSBs at all stages of the cell cycle, bringing about the ligation of two DNA DSBs without the need for sequence homology, and so is error-prone.

[Genes]
  RAD50 (10111): RAD50 double strand break repair protein [K10866; EC 3.6.-.-]
  DNTT (1791): DNA nucleotidylexotransferase [K00977; EC 2.7.7.31]
  FEN1 (2237): flap structure-specific endonuclease 1 [K04799; EC 3.1.-.-]
  XRCC6 (2547): X-ray repair cross complementing 6 [K10884]
  POLL (27343): DNA polymerase lambda [K03512; EC 2.7.7.7, 4.2.99.-]
  POLM (27434): DNA polymerase mu [K03513; EC 2.7.7.7]
  LIG4 (3981): DNA ligase 4 [K10777; EC 6.5.1.1]
  MRE11 (4361): MRE11 double strand break repair nuclease [K10865]
  PRKDC (5591): protein kinase, DNA-activated, catalytic subunit [K06642; EC 2.7.11.1]
  DCLRE1C (64421): DNA cross-link repair 1C [K10887; EC 3.1.-.-]
  XRCC4 (7518): X-ray repair cross complementing 4 [K10886]
  XRCC5 (7520): X-ray repair cross complementing 5 [K10885]
  NHEJ1 (79840): non-homologous end joining factor 1 [K10980]

[Network elements]
  Double-strand break signaling (N01439): MRN == ATM == H2AX -> MRN+ATM+MDC1+H2AX == RNF8+HERC2+UBE2V2+UBE2N -> MRN+ATM+RNF8+MDC1+H2AX == L3MBTL2 == RNF168+UBE2V2+UBE2N+HERC2 == PIAS4
  Non-homologous end-joining (N01445): TP53BP1+RIF1+PAXIP1 -> Ku == DNAPKC -> DNAPK+ARTEMIS -> DNAPK+POLX -> DNAPK+APLF == (LIG4+XRCC4+XLF,PAXX)
  V(D)J recombination (N01467): RAG1+RAG2 -> Ku == DNAPKC -> DNAPK+ARTEMIS -> DNAPK+POLX -> DNAPK == LIG4+XRCC4+XLF

[References]
  Gennery AR. Primary immunodeficiency syndromes associated with defective DNA double-strand break repair. Br Med Bull 77-78:71-85 (2006) doi:10.1093/bmb/ldl006
  Zhang Y et al. Role of Dnl4-Lif1 in nonhomologous end-joining repair complex assembly and suppression of homologous recombination. Nat Struct Mol Biol 14:639-46 (2007) doi:10.1038/nsmb1261
  Wyman C and Kanaar R. DNA double-strand break repair: all's well that ends well. Annu Rev Genet 40:363-83 (2006) doi:10.1146/annurev.genet.40.110405.090451
  Weller GR et al. Doing more with less in bacterial DNA repair. Nat Struct Mol Biol 11:1158-9 (2004) doi:10.1038/nsmb1204-1158
  Weller GR et al. Identification of a DNA nonhomologous end-joining complex in bacteria. Science 297:1686-9 (2002) doi:10.1126/science.1074584
  Pitcher RS et al. Nonhomologous end-joining in bacteria: a microbial perspective. Annu Rev Microbiol 61:259-82 (2007) doi:10.1146/annurev.micro.61.080706.093354
